A KEGG ortholog group

Reactions catalysed:
- Uracil + Reduced FMN + Oxygen <=> (Z)-3-Ureidoacrylate peracid + FMN (R09936)

Pathways:
- Pyrimidine metabolism (map00240)
- Metabolic pathways (map01100)

Modules:
- Pyrimidine degradation, uracil => 3-hydroxypropanoate (M00939)

Name of this ortholog: flavin reductase
KEGG ortholog K09024
Symbol: rutF
EC: 1.5.1.-

Genes in model organisms:
- Escherichia coli K-12 MG1655: rutF

Cross-references:
- COG: COG1853

References:
- Kim KS et al. The Rut pathway for pyrimidine degradation: novel chemistry and toxicity problems. J Bacteriol 192:4089-102 (2010) doi:10.1128/JB.00201-10
